# RARA+RXRA+CRABP2
Organism: Homo sapiens

Ligands in cell-cell communication lists:
1. RA (made or released through ALDH1A1+ALDH1A1): listed by CellChatDB v2; RA signalling; non-protein signaling
2. RA (made or released through ALDH1A2): listed by CellChatDB v2; RA signalling; non-protein signaling
3. RA (made or released through ALDH1A3): listed by CellChatDB v2; RA signalling; non-protein signaling
4. atRetinoicAcid (made or released through ALDH1A1): listed by CellPhoneDB v5; Signaling by Retinoic Acid; ligand-receptor
5. atRetinoicAcid (made or released through ALDH1A2): listed by CellPhoneDB v5; Signaling by Retinoic Acid; ligand-receptor
6. atRetinoicAcid (made or released through ALDH1A3): listed by CellPhoneDB v5; Signaling by Retinoic Acid; ligand-receptor